Nitrogen metabolism in Acinetobacter baumannii AYE
Subsystem of Curated model of A. baumannii AYE (BioModels MODEL2406250007), a genome-scale metabolic model of Acinetobacter baumannii AYE. It holds 14 reactions and 15 genes.

1. HCO3 equilibration reaction, EC 4.2.1.1
   CO2 + H2O → H+ + Bicarbonate  (cytosol)
   Genes: ABAYE_RS01830 or ABAYE_RS14015
   Rhea 10749, 10748; KEGG R10092, R00132; MetaNetX MNXR100482

2. Nitrate reductase (Menaquinol-8)
   2 H+ [cytosol] + Menaquinol 8 [cytosol] + Nitrate [cytosol] → H2O [cytosol] + 2 H+ [extracellular space] + Menaquinone 8 [cytosol] + Nitrite [cytosol]
   Genes: ABAYE_RS08080
   Rhea 29141, 29142; MetaNetX MNXR101988

3. Nitrite Reductase (NADH), EC 1.7.1.4, 1.7.1.15
   5 H+ + 3 NADH + Nitrite → 2 H2O + 3 NAD+ + Ammonium  (cytosol)
   Genes: ABAYE_RS08070
   Rhea 24629, 24628; KEGG R00787; MetaNetX MNXR102062

4. Nitrite Reductase (NADPH), EC 1.7.1.4
   5 H+ + 3 NADPH + Nitrite → 2 H2O + 3 NADP+ + Ammonium  (cytosol)
   Genes: ABAYE_RS08070
   Rhea 24634, 24632; KEGG R00789; MetaNetX MNXR102063

5. 2-nitropropane dioxygenase, EC 1.13.11.32, 1.13.12.16
   2 2-Nitropropane + O2 ⇌ 2 Acetone + 2 H+ + 2 Nitrite  (cytosol)
   Genes: ABAYE_RS05345 or ABAYE_RS11680
   MetaNetX MNXR102013

6. L-aspartase, EC 4.3.1.1
   L-Aspartate ⇌ Fumarate + Ammonium  (cytosol)
   Genes: aspA
   Rhea 16603, 16604; KEGG R00490; MetaNetX MNXR96099

7. D-Amino acid dehydrogenase, EC 1.4.99.1
   D-Alanine + FAD + H2O ⇌ FADH2 + Ammonium + Pyruvate  (cytosol)
   Genes: ABAYE_RS08180 or ABAYE_RS18740
   MetaNetX MNXR97073

8. ANDO1
   Anthranilate + NADH + O2 → Catechol + CO2 + NAD+ + Ammonia  (cytosol)
   Genes: ABAYE_RS09735 and ABAYE_RS09740

9. ANDO2
   Anthranilate + NADPH + O2 → Catechol + CO2 + NADP+ + Ammonia  (cytosol)
   Genes: ABAYE_RS09735 and ABAYE_RS09740

10. Glutamate synthase (NADPH), EC 1.4.1.13
   2-Oxoglutarate + L-Glutamine + H+ + NADPH ⇌ 2 L-Glutamate + NADP+  (cytosol)
   Genes: ABAYE_RS02025 and ABAYE_RS02030
   Rhea 15503, 15501; KEGG R00114; MetaNetX MNXR100291

11. Glutamate synthase  NADH2, EC 1.4.1.14
   2-Oxoglutarate + L-Glutamine + H+ + NADH ⇌ 2 L-Glutamate + NAD+  (cytosol)
   Genes: ABAYE_RS02025 and ABAYE_RS02030
   Rhea 13753, 13755; KEGG R00093; MetaNetX MNXR100289

12. Glutamate dehydrogenase (NAD), EC 1.4.1.3, 1.4.1.2, 1.4.1.4
   L-Glutamate + H2O + NAD+ ⇌ 2-Oxoglutarate + 2 H+ + NADH + Ammonia  (cytosol)
   Genes: ABAYE_RS02275 or ABAYE_RS13810
   Rhea 15135, 15136; KEGG R00243; MetaNetX MNXR100085

13. Glutamate dehydrogenase (NADP), EC 1.4.1.13, 1.4.1.3, 1.4.1.4
   L-Glutamate + H2O + NADP+ ⇌ 2-Oxoglutarate + H+ + NADPH + Ammonium  (cytosol)
   Genes: ABAYE_RS02275 or ABAYE_RS13810
   Rhea 11613, 11614; KEGG R00248; MetaNetX MNXR100086

14. Glutamate synthase  NADH2, EC 1.4.1.14
   2-Oxoglutarate + L-Glutamine + H+ + NADH → 2 L-Glutamate + NAD+  (cytosol)
   Genes: ABAYE_RS02025 and ABAYE_RS02030
   Rhea 13753, 13755; KEGG R00093; MetaNetX MNXR100289